Swainston2016 - Reconstruction of human metabolic network (Recon 2.2) (BioModels MODEL1603150001): Fatty acid oxidation (part 7 of 8)
Organism: Homo sapiens
809 reactions and 87 genes.

628. Beta oxidation of long chain fatty acid (FAOXC2452253x), EC 4.2.1.74
   NAD(1-) + coenzyme A(4-) + dioxygen + water + (6Z,9Z,12Z,15Z,18Z)-tetracosapentaenoyl-CoA -> proton + NADH(2-) + acetyl-CoA(4-) + hydrogen peroxide + (7Z,10Z,13Z,16Z,19Z)-docosapentaenoyl-CoA(4-)  (peroxisome)
   Genes: (SCP2 and ACOX1 and (EHHADH or HSD17B4)) or (ACOX1 and (EHHADH or HSD17B4) and ACAA1)
   Note: - in peroxisome, no fad, 1ste set of beta-ox is by acyl-coa oxidase (passes electrons directly to o2 -> h2o2) confusing name, sorry - accounting for omega3 vs omega6 FA peroxisomal (very long chain FA) c24:5,n-3 -> c22:5, n-3 4 step FAO lumped also includes EC 1.1.1.35, 1.1.1.211, 1.3.3.6, 4.2.1.17, 4.2.1.74 NJ

629. Beta oxidation of long chain fatty acid (FAOXC2452256x), EC 4.2.1.74
   NAD(1-) + coenzyme A(4-) + dioxygen + water + (6Z,9Z,12Z,15Z,18Z)-tetracosapentaenoyl-CoA(4-) -> proton + NADH(2-) + acetyl-CoA(4-) + hydrogen peroxide + docosa-4,7,10,13,16-pentaenoyl coenzyme A  (peroxisome)
   Genes: (SCP2 and ACOX1 and (EHHADH or HSD17B4)) or (ACOX1 and (EHHADH or HSD17B4) and ACAA1)
   Note: peroxisomal (very long chain FA) - - in peroxisome, no fad, 1ste set of beta-ox is by acyl-coa oxidase (passes electrons directly to o2 -> h2o2) c24:5,n-6 -> c22:5, n-6 4 step FAO lumped also includes EC 1.1.1.35, 1.1.1.211, 1.3.3.6, 4.2.1.17, 4.2.1.74 NJ

630. fatty acid beta oxidation(C22:5-->C22:6)x (FAOXC225C226x)
   dioxygen + docosa-4,7,10,13,16-pentaenoyl coenzyme A -> hydrogen peroxide + 2,4,7,10,13,16-docosahexenoylcoa  (peroxisome)
   Genes: ACOX1
   Evidence: PMID 17458872, 18536048
   Note: peroxisomal acyl coA oxidase reaction.

631. fatty acid beta oxidation(C22:6-->C22:5)x (FAOXC226C225x)
   proton + NADPH(4-) + 2,4,7,10,13,16-docosahexenoylcoa -> NADP(3-) + 3,7,10,13,16-docosapentenoylcoa  (peroxisome)
   Genes: DECR2
   Evidence: PMID 11514237
   Note: 2,4-dienoyl coA reductase

632. isomerization(C22:5)x (FAOXC225x)
   3,7,10,13,16-docosapentenoylcoa -> 2,7,10,13,16-docosapentenoylcoa  (peroxisome)
   Genes: ECI2 or EHHADH
   Evidence: PMID 10419495, 2303409
   Note: delta3-cis->delta 2-trans isomerase

633. fatty acid beta oxidation(C22:5-->C20:4)x (FAOXC225C204x)
   NAD(1-) + coenzyme A(4-) + water + 2,7,10,13,16-docosapentenoylcoa -> proton + NADH(2-) + acetyl-CoA(4-) + 5,8,11,14-eicosatetraenoylcoa  (peroxisome)
   Genes: EHHADH and HSD17B4 and ACAA1
   Evidence: PMID 20064629
   Note: peroxisomal beta oxidation

634. fatty acid beta oxidation(C20:4-->C20:5)x (FAOXC204C205x)
   dioxygen + 5,8,11,14-eicosatetraenoylcoa -> hydrogen peroxide + 2,5,8,11,14-eicosapentaenoylcoa  (peroxisome)
   Genes: ACOX1
   Evidence: PMID 17458872, 18536048
   Note: peroxisomal acyl coA oxidase reaction.

635. fatty acid beta oxidation(C20:5-->C18:4)x (FAOXC205C184x)
   NAD(1-) + coenzyme A(4-) + water + 2,5,8,11,14-eicosapentaenoylcoa -> proton + NADH(2-) + acetyl-CoA(4-) + 3,6,9,12-octadecatetraenoylcoa  (peroxisome)
   Genes: EHHADH and HSD17B4 and ACAA1
   Evidence: PMID 20064629
   Note: peroxisomal beta oxidation reaction

636. isomerization(C18:4)x (FAOXC184x)
   3,6,9,12-octadecatetraenoylcoa -> 2,6,9,12-octadecatetraenoylcoa  (peroxisome)
   Genes: ECI2 or EHHADH
   Evidence: PMID 10419495, 2303409
   Note: delta3-cis->delta 2-trans isomerase

637. fatty acid beta oxidation(C18:4-->C16:3)x (FAOXC184C163x)
   NAD(1-) + coenzyme A(4-) + water + 2,6,9,12-octadecatetraenoylcoa -> proton + NADH(2-) + acetyl-CoA(4-) + 4,7,10-hexadecatrienoylcoa  (peroxisome)
   Genes: EHHADH and HSD17B4 and ACAA1
   Evidence: PMID 20064629
   Note: peroxisomal beta oxidation reaction

638. fatty acid beta oxidation(C16:3-->C16:4)x (FAOXC163C164x)
   dioxygen + 4,7,10-hexadecatrienoylcoa -> hydrogen peroxide + 2,4,7,10-hexadecatetraenoylcoa  (peroxisome)
   Genes: ACOX1
   Evidence: PMID 17458872, 18536048
   Note: peroxisomal acyl coA oxidase reaction.

639. fatty acid beta oxidation(C16:4-->C16:3)x (FAOXC164C163x)
   proton + NADPH(4-) + 2,4,7,10-hexadecatetraenoylcoa -> NADP(3-) + 3,7,10-hexadecatrienoylcoa  (peroxisome)
   Genes: DECR2
   Evidence: PMID 11514237
   Note: 2,4-dienoyl coA reductase

640. isomerization(C16:3)x (FAOXC163x)
   3,7,10-hexadecatrienoylcoa -> 2,7,10-hexadecatrienoylcoa  (peroxisome)
   Genes: ECI2 or EHHADH
   Evidence: PMID 10419495, 2303409
   Note: delta3-cis->delta 2-trans isomerase

641. fatty acid beta oxidation(C16:3-->C14:2)x (FAOXC163C142x)
   NAD(1-) + coenzyme A(4-) + water + 2,7,10-hexadecatrienoylcoa -> proton + NADH(2-) + acetyl-CoA(4-) + (3E,5Z)-tetradecadienoyl-CoA(4-)  (peroxisome)
   Genes: EHHADH and HSD17B4 and ACAA1
   Evidence: PMID 20558530
   Note: peroxisomal beta oxidation reaction

642. fatty acid beta oxidation(C14:2-->C12:2)x (FAOXC142C122x)
   NAD(1-) + coenzyme A(4-) + dioxygen + water + (3E,5Z)-tetradecadienoyl-CoA(4-) -> proton + NADH(2-) + acetyl-CoA(4-) + hydrogen peroxide + (3Z,6Z)-dodecadienoyl-CoA(4-)  (peroxisome)
   Genes: ACOX1 and EHHADH and HSD17B4 and ACAA1
   Evidence: PMID 20558530
   Note: peroxisomal beta oxidation reaction

643. isomerization(C12:2)x (FAOXC122x)
   (3Z,6Z)-dodecadienoyl-CoA(4-) + 4 proton -> 2,6-dodecadienoylcoa  (peroxisome)
   Genes: ECI2 or EHHADH
   Evidence: PMID 10419495, 2303409
   Note: delta3-cis->delta 2-trans isomerase

644. fatty acid beta oxidation(C12:2-->C10:1)x (FOAXC122C101x)
   NAD(1-) + coenzyme A(4-) + water + 2,6-dodecadienoylcoa -> proton + NADH(2-) + acetyl-CoA(4-) + cis-dec-4-enoyl-CoA  (peroxisome)
   Genes: EHHADH and HSD17B4 and ACAA1
   Evidence: PMID 20558530
   Note: peroxisomal beta oxidation

645. RE1519 (RE1519X), EC 1.3.99.13
   FAD + cis-dec-4-enoyl-CoA -> FADH2(2-) + (2-trans,4-cis)-deca-2,4-dienoyl-CoA  (peroxisome)
   Evidence: PMID 10407780, 11356167, 8973539

646. fatty acid beta oxidation(C10:2-->C10:1)x (FAOXC102C101x)
   NADPH(4-) + (2-trans,4-cis)-deca-2,4-dienoyl-CoA -> NADP(3-) + trans-dec-3-enoyl-CoA(4-) + 3 proton  (peroxisome)
   Genes: DECR2
   Evidence: PMID 11514237
   Note: 2,4-dienoyl coA reductase

647. isomerization(C10:1)x (FAOXC101x)
   trans-dec-3-enoyl-CoA(4-) -> trans-dec-2-enoyl-CoA(4-)  (peroxisome)
   Genes: ECI2 or EHHADH
   Evidence: PMID 10419495, 2303409
   Note: delta3-cis->delta 2-trans isomerase

648. fatty acid beta oxidation(C10:1-->C10:2)x (FAOXC101C102x)
   dioxygen + cis-dec-4-enoyl-CoA -> hydrogen peroxide + (2-trans,4-cis)-deca-2,4-dienoyl-CoA  (peroxisome)
   Genes: ACOX1
   Evidence: PMID 17458872, 18536048
   Note: peroxisomal acyl coA oxidase reaction.

649. Beta oxidation of long chain fatty acid (FAOXC246226x), EC 4.2.1.74
   NAD(1-) + coenzyme A(4-) + dioxygen + water + (6Z,9Z,12Z,15Z,18Z,21Z)-tetracosahexaenoyl-CoA(4-) -> NADH(2-) + acetyl-CoA(4-) + hydrogen peroxide + docosahexaenoyl-CoA(4-) + proton  (peroxisome)
   Genes: (SCP2 and ACOX1 and (EHHADH or HSD17B4)) or (ACOX1 and (EHHADH or HSD17B4) and ACAA1)
   Note: peroxisomal (very long chain FA) - - in peroxisome, no fad, 1ste set of beta-ox is by acyl-coa oxidase (passes electrons directly to o2 -> h2o2) c24:6 -> c22:6 4 step FAO lumped also includes EC 1.1.1.35, 1.1.1.211, 1.3.3.6, 4.2.1.17, 4.2.1.74 NJ

650. Beta oxidation of long chain fatty acid (FAOXC260240x), EC 4.2.1.74
   NAD(1-) + coenzyme A(4-) + dioxygen + water + hexacosanoyl-CoA(4-) -> proton + NADH(2-) + acetyl-CoA(4-) + hydrogen peroxide + tetracosanoyl-CoA(4-)  (peroxisome)
   Genes: (SCP2 and ACOX1 and (EHHADH or HSD17B4)) or (ACOX1 and (EHHADH or HSD17B4) and ACAA1)
   Note: peroxisomal (very long chain FA) - in peroxisome, no fad, 1ste set of beta-ox is by acyl-coa oxidase (passes electrons directly to o2 -> h2o2) c26:0 -> c24:0 4 step FAO lumped also includes EC 1.1.1.35, 1.1.1.211, 1.3.3.6, 4.2.1.17, 4.2.1.74 -> into pmtcoa NJ

651. Palmitoyl-CoA hydrolase Fatty acid elongation in mitochondria EC:3.1.2.22 EC:3.1.2.2 (r0308)
   proton + coenzyme A(4-) + arachidonate -> water + arachidonoyl-CoA(4-)  (peroxisome)
   Genes: ACOT2 or ACOT4 or ACOT7 or ACOT1 or PPT1 or PPT2
   Evidence: PMID 10092594, 6151837

652. RE2985 (RE2985X), EC 1.3.3.6
   dioxygen + arachidonoyl-CoA(4-) -> hydrogen peroxide + 2-trans-cis,cis,cis,cis-4,8,11,14-eicosapentaenoyl-CoA  (peroxisome)
   Genes: ACOX1 or ACOX2 or ACOX3
   Evidence: PMID 10407780, 7775433

653. RE2995 (RE2995X), EC 5.3.3.8
   2-trans-cis,cis,cis,cis-4,8,11,14-eicosapentaenoyl-CoA <-> trans-3-cis-5,8,11,14-eicosapentaenoyl-CoA  (peroxisome)
   Genes: ECI2 or ECH1 or EHHADH
   Evidence: PMID 10407780, 7775433

654. Palmitoyl-CoA:L-carnitine O-palmitoyltransferase Fatty acid metabolism EC:2.3.1.21 (r0433)
   coenzyme A(4-) + O-malonylcarnitine -> (R)-carnitine + malonyl-CoA(5-) + proton  (peroxisome)
   Genes: CRAT or CROT
   Evidence: PMID 1735445, 1988962, 2355017, 6361812, 7892212

655. Palmitoyl-CoA:L-carnitine O-palmitoyltransferase Fatty acid metabolism EC:2.3.1.21 (r0440)
   (R)-carnitine + linoleoyl-CoA -> coenzyme A(4-) + O-linoelaidylcarnitine  (peroxisome)
   Evidence: PMID 1735445, 1988962, 2355017, 6361812, 7892212

656. RE3075 (RE3075X), EC 6.2.1.24
   coenzyme A(4-) + ATP(4-) + (3S,7R,11R)-phytanate <-> AMP(2-) + diphosphate(3-) + 3(S)-phytanoyl-CoA  (peroxisome)
   Genes: SLC27A2
   Evidence: PMID 11356164
   Note: IT - fixed proton

657. RE3066 (RE3066X), EC 1.14.11.18
   dioxygen + 2-oxoglutarate(2-) + 3(S)-phytanoyl-CoA + 4 proton -> carbon dioxide + succinate(2-) + 2-hydroxyphytanoyl-CoA  (peroxisome)
   Genes: PHYH
   Evidence: PMID 8954107

658. transport of succinate by diffusion (SUCCTD)
   succinate(2-) [peroxisome] <-> succinate(2-) [cytoplasm]
   Note: simple diffusion of fatty acids freely across membranes

659. production of adipoyl carnitine (ADPCOACROT)
   (R)-carnitine + adipoyl-CoA <-> coenzyme A(4-) + adipoyl carnitine  (peroxisome)
   Genes: CROT
   Evidence: PMID 15060085, 20560540
   Note: alternatively peroxisomal carnitine O-octanoyltransferase may convert adipoyl coa into adipoyl carnitine and excreted out. Thioesterases and CRAT/CROT show same substrate specificty and similar Vmax and Km values, however author suggested there is no competition as they are expressed differentially in different tissues.

660. fatty acid beta oxidation(C10DC-->C8DC) (FAOXC10DCC8DCx)
   NAD(1-) + coenzyme A(4-) + dioxygen + water + sebacoylcoa -> proton + NADH(2-) + acetyl-CoA(4-) + hydrogen peroxide + suberylcoa  (peroxisome)
   Genes: ACOX1 and EHHADH and HSD17B4 and ACAA1
   Evidence: PMID 15060085, 9827430

661. fatty acid beta oxidation(C8DC-->C6DC)x (FAOXC8DCC6DCx)
   NAD(1-) + coenzyme A(4-) + dioxygen + water + suberylcoa -> proton + NADH(2-) + acetyl-CoA(4-) + hydrogen peroxide + adipoyl-CoA  (peroxisome)
   Genes: ACOX1 and EHHADH and HSD17B4 and ACAA1
   Evidence: PMID 15060085, 9827430

662. thioesterification of adipoyl coA for release into cytosol (ADPCOAPTE)
   water + adipoyl-CoA -> proton + coenzyme A(4-) + adipic acid  (peroxisome)
   Genes: ACOT8
   Evidence: PMID 15007068, 18538142
   Note: human peroxisomal thioesterases are ACOT-4 and ACOT-8. ACOT 4 is specific for C4DC and C5DC, where as ACOT-8 catalyzes wide range of substrates. One proton added to the product for balancing

663. transport into cytosol (diffusion) (ADPACTD)
   adipic acid [peroxisome] <-> adipic acid [cytoplasm]
   Note: simple diffusion of fatty acids freely across membranes

664. fatty acid beta oxidation(C11br-->C9br)x (FAOXC11BRC9BRx)
   NAD(1-) + coenzyme A(4-) + dioxygen + water + 2,6,10-trimethyl undecanoylcoa -> NADH(2-) + hydrogen peroxide + 4,8 dimethylnonanoyl-CoA + propionyl-CoA(4-) + proton  (peroxisome)
   Genes: ACOX3 and EHHADH and HSD17B4 and ACAA1
   Evidence: PMID 11591435
   Note: In Recon 1, the neutral formula for dmnoncoa should be corrected to C32H56N7O17P3S (HMDB11604) and charged formula to C32H52N7O17P3S with -4 as the charge. Therefore the reaction appears unbalanced here.

665. fatty acid beta oxidation(C12DC-->C10DC)x (FAOXC12DCC10DCx)
   NAD(1-) + coenzyme A(4-) + dioxygen + water + dodecanedioylcoa -> proton + NADH(2-) + acetyl-CoA(4-) + hydrogen peroxide + sebacoylcoa  (peroxisome)
   Genes: ACOX1 and EHHADH and HSD17B4 and ACAA1
   Evidence: PMID 15060085, 9827430

666. production of sebacoyl carnitine (SEBCOACROT)
   (R)-carnitine + sebacoylcoa <-> coenzyme A(4-) + sebacoyl carnitine  (peroxisome)
   Genes: CROT
   Evidence: PMID 15060085, 20560540
   Note: alternatively peroxisomal carnitine O-octanoyltransferase may convert adipoyl coa into adipoyl carnitine and excreted out. Thioesterases and CRAT/CROT show same substrate specificty and similar Vmax and Km values, however author suggested there is no competition as they are expressed differentially in different tissues.

667. production of dodecanedioyl carnitine (FAOXC12DCx)
   (R)-carnitine + dodecanedioylcoa <-> coenzyme A(4-) + dodecanedioyl carnitine  (peroxisome)
   Genes: CROT
   Evidence: PMID 15060085, 20560540
   Note: alternatively peroxisomal carnitine O-octanoyltransferase may convert adipoyl coa into adipoyl carnitine and excreted out. Thioesterases and CRAT/CROT show same substrate specificty and similar Vmax and Km values, however author suggested there is no competition as they are expressed differentially in different tissues.

668. fatty acid beta oxidation(C13br-->C11br)x (FAOXC13BRC11BRx)
   NAD(1-) + coenzyme A(4-) + dioxygen + water + 4,8,12-trimethyltridecanoyl-CoA(4-) -> proton + NADH(2-) + acetyl-CoA(4-) + hydrogen peroxide + 2,6,10-trimethyl undecanoylcoa  (peroxisome)
   Genes: ACOX3 and EHHADH and HSD17B4 and ACAA1
   Evidence: PMID 11591435

669. fatty acid beta xoidation(C14:1-->C12:1)x (FAOXC141C121x)
   NAD(1-) + coenzyme A(4-) + dioxygen + water + 5-tetradecenoylcoa -> proton + NADH(2-) + acetyl-CoA(4-) + hydrogen peroxide + cis-dodec-3-enoyl-CoA(4-)  (peroxisome)
   Genes: ACOX1 and EHHADH and HSD17B4 and ACAA1
   Evidence: PMID 10709653, 11296696, 11330072, 16766224

670. isomerization(C12:1)x (FAOXC121x)
   cis-dodec-3-enoyl-CoA(4-) -> trans-dodec-2-enoyl-CoA(4-)  (peroxisome)
   Genes: ECI2 or EHHADH
   Evidence: PMID 10419495, 2303409

671. fatty acid beta oxidation(C14DC-->C12DC)x (FAOXC14DCC12DCx)
   NAD(1-) + coenzyme A(4-) + dioxygen + water + tetradecanedioylcoa -> proton + NADH(2-) + acetyl-CoA(4-) + hydrogen peroxide + dodecanedioylcoa  (peroxisome)
   Genes: ACOX1 and EHHADH and HSD17B4 and ACAA1
   Evidence: PMID 12651823, 15060085, 9827430
   Note: as a C3DC.HMDB02095,PMID: 12651823

672. thioesterification of dodecanedioyl coa for release into cytosol (C12DCACOT)
   water + dodecanedioylcoa + proton -> coenzyme A(4-) + dodecanedioic acid  (peroxisome)
   Genes: ACOT8
   Evidence: PMID 15007068, 18538142
   Note: human peroxisomal thioesterases are ACOT-4 and ACOT-8. ACOT 4 is specific for C4DC and C5DC, where as ACOT-8 catalyzes wide range of substrates. One proton added to the product for balancing

673. fatty acid activation(C15)x (FAOXC15ATPx)
   coenzyme A(4-) + ATP(4-) + pristanic acid -> AMP(2-) + diphosphate(3-) + pristanoyl-CoA  (peroxisome)
   Genes: SLC27A2
   Evidence: PMID 11591435, 10198260

674. peroxisomal acyl-CoA thioesterase (PTE3x)
   water + pristanoyl-CoA -> proton + coenzyme A(4-) + pristanic acid  (peroxisome)
   Genes: ACOT2
   Evidence: PMID 10944470

675. fatty acid beta oxidation(C15br-->C13br)x (FAOXC15BRC13BRx)
   NAD(1-) + coenzyme A(4-) + dioxygen + water + pristanoyl-CoA -> proton + NADH(2-) + hydrogen peroxide + propionyl-CoA(4-) + 4,8,12-trimethyltridecanoyl-CoA(4-)  (peroxisome)
   Genes: ACOX3 and EHHADH and HSD17B4 and ACAA1
   Evidence: PMID 11591435

676. RE3084 (RE3084X), EC 1.3.3.6
   dioxygen + 4,8,12-trimethyltridecanoyl-CoA(4-) -> hydrogen peroxide + (4R,8R,12R)-trimethyl-2E-tridecenoyl-CoA  (peroxisome)
   Genes: ACOX1 or ACOX2 or ACOX3
   Evidence: PMID 11356164, 9271077

677. RE3087 (RE3087X), EC 4.2.1.17
   water + (4R,8R,12R)-trimethyl-2E-tridecenoyl-CoA <-> 3(R)-hydroxy-(4R,8R,12R)-trimethyl-tridecanoyl-CoA  (peroxisome)
   Genes: EHHADH
   Evidence: PMID 11060359

678. fatty acid beta xoidation(C16:1-->C14:1)x (FAOXC161C141x)
   NAD(1-) + coenzyme A(4-) + dioxygen + water + 7-hexadecenoylcoa -> proton + NADH(2-) + acetyl-CoA(4-) + hydrogen peroxide + 5-tetradecenoylcoa  (peroxisome)
   Genes: ACOX1 and EHHADH and HSD17B4 and ACAA1
   Evidence: PMID 10709653, 11296696, 11330072, 16766224

679. fatty acid activation(C16br)x (FAOXC16BRx)
   coenzyme A(4-) + ATP(4-) + phytanate -> AMP(2-) + diphosphate(3-) + phytanoyl-CoA(4-)  (peroxisome)
   Genes: SLC27A2
   Evidence: PMID 11591435

680. Phytanoyl-CoA dioxygenase, peroxisomal (PHYHx), EC 1.14.11.18
   dioxygen + 2-oxoglutarate(2-) + phytanoyl-CoA(4-) -> carbon dioxide + 2-hydroxyphytanoyl-CoA(4-) + succinate(2-)  (peroxisome)
   Genes: PHYH
   Evidence: PMID 8954107, 9326940

681. 2-hydroxyphytanoyl-CoA lyase (HPCLx), EC 4.1.2
   2-hydroxyphytanoyl-CoA(4-) -> formyl-CoA(4-) + Pristanal c  (peroxisome)
   Evidence: PMID 10468558
   Note: pristanal is the fatty aldehyde analog of pristanic acid Catalyzes a carbon-carbon cleavage reaction; cleaves a 2-hydroxy-3-methylacyl-CoA into formyl-CoA and a 2-methyl-branched fatty aldehyde. NJ

682. fatty acid alpha oxidation(2-Hydroxyphytanoyl-CoA)(nad)x (FAOXC15NADx)
   NAD(1-) + water + 2-hydroxyphytanoyl-CoA(4-) -> 2 proton + NADH(2-) + formyl-CoA(4-) + pristanic acid  (peroxisome)
   Genes: HACL1 and ALDH3A2
   Evidence: PMID 11356164, 11591435

683. peroxisomal acyl-CoA thioesterase (PTE4x)
   water + phytanoyl-CoA(4-) -> proton + coenzyme A(4-) + phytanate  (peroxisome)
   Genes: ACOT2
   Evidence: PMID 10944470

684. fatty acid beta oxidation(C16DC-->C14DC)x (FAOXC16DCC14DCx)
   NAD(1-) + coenzyme A(4-) + dioxygen + water + hexadecanedioylcoa -> proton + NADH(2-) + acetyl-CoA(4-) + hydrogen peroxide + tetradecanedioylcoa  (peroxisome)
   Genes: ACOX1 and EHHADH and HSD17B4 and ACAA1
   Evidence: PMID 15060085, 9827430
   Note: to acetyl coA and accumulates and then combines with free carnitine and ultimately excreated in urine

685. fatty acid beta xoidation(C18:1-->C16:1)x (FAOXC181C161x)
   NAD(1-) + coenzyme A(4-) + dioxygen + water + oleoyl-CoA(4-) -> proton + NADH(2-) + acetyl-CoA(4-) + hydrogen peroxide + 7-hexadecenoylcoa  (peroxisome)
   Genes: ACOX1 and EHHADH and HSD17B4 and ACAA1
   Evidence: PMID 10709653, 11296696, 11330072, 16766224, 3821403

686. fatty acid beta xoidation(C20:1-->C18:1)x (FAOXC201C181x)
   NAD(1-) + coenzyme A(4-) + dioxygen + water + 11-eicosenoylcoa -> proton + NADH(2-) + acetyl-CoA(4-) + hydrogen peroxide + oleoyl-CoA(4-)  (peroxisome)
   Genes: ACOX1 and EHHADH and HSD17B4 and ACAA1
   Evidence: PMID 20626744, 3821403
   Note: one cycle of peroxisomal beta oxidation

687. fatty acid beta oxidation(C22:1-->C20:1)x (FAOXC221C201x)
   NAD(1-) + coenzyme A(4-) + dioxygen + water + 13-docosenoylcoa -> proton + NADH(2-) + acetyl-CoA(4-) + hydrogen peroxide + 11-eicosenoylcoa  (peroxisome)
   Genes: ACOX1 and EHHADH and HSD17B4 and ACAA1
   Evidence: PMID 20626744
   Note: one cycle of peroxisomal beta oxidation

688. fatty acid beta oxidation(C24:1-->C22:1)x (FAOXC241C221x)
   NAD(1-) + coenzyme A(4-) + dioxygen + water + (15Z)-tetracosenoyl-CoA(4-) -> proton + NADH(2-) + acetyl-CoA(4-) + hydrogen peroxide + 13-docosenoylcoa  (peroxisome)
   Genes: (SCP2 and ACOX1 and HSD17B4) or (ACOX1 and HSD17B4 and ACAA1)
   Evidence: PMID 20626744
   Note: one cycle of peroxisomal beta oxidation

689. fatty acid beta oxidation(C6DC-->C4DC)x (FAOXC6DCC4DCx)
   NAD(1-) + coenzyme A(4-) + dioxygen + water + adipoyl-CoA -> proton + NADH(2-) + acetyl-CoA(4-) + hydrogen peroxide + succinyl-CoA(5-)  (peroxisome)
   Genes: ACOX1 and EHHADH and HSD17B4 and ACAA1
   Evidence: PMID 15060085, 9827430

690. production of succinyl carnitine (SUCCCROT)
   (R)-carnitine + succinyl-CoA(5-) <-> coenzyme A(4-) + succinyl carnitine  (peroxisome)
   Genes: CROT
   Evidence: PMID 15060085, 20560540
   Note: alternatively peroxisomal carnitine O-octanoyltransferase may convert adipoyl coa into adipoyl carnitine and excreted out. Thioesterases and CRAT/CROT show same substrate specificty and similar Vmax and Km values, however author suggested there is no competition as they are expressed differentially in different tissues.

691. production of suberyl carnitine (SUBERCROT)
   (R)-carnitine + suberylcoa <-> coenzyme A(4-) + suberyl carnitine  (peroxisome)
   Genes: CROT
   Evidence: PMID 15060085, 20560540
   Note: alternatively peroxisomal carnitine O-octanoyltransferase may convert adipoyl coa into adipoyl carnitine and excreted out. Thioesterases and CRAT/CROT show same substrate specificty and similar Vmax and Km values, however author suggested there is no competition as they are expressed differentially in different tissues.

692. thioesterification of succinyl coa for release into cytosol (SUCCOAPET), EC 3.1.2.3
   water + succinyl-CoA(5-) -> proton + coenzyme A(4-) + succinate(2-)  (peroxisome)
   Genes: ACOT8 or ACOT4
   Evidence: PMID 15007068, 18538142
   Note: human peroxisomal thioesterases are ACOT-4 and ACOT-8. ACOT 4 is specific for C4DC and C5DC, where as ACOT-8 catalyzes wide range of substrates. One proton added to the product for balancing

693. transport of Dodecanedioic acid by diffusion (C12DCTD)
   dodecanedioic acid [peroxisome] <-> dodecanedioic acid [cytoplasm]
   Note: simple diffusion of fatty acids freely across membranes

694. thioesterification of sebacoylcoa for release into cytosol (SEBCOAPET)
   water + sebacoylcoa -> proton + coenzyme A(4-) + sebacic acid  (peroxisome)
   Genes: ACOT8
   Evidence: PMID 15007068, 18538142
   Note: human peroxisomal thioesterases are ACOT-4 and ACOT-8. ACOT 4 is specific for C4DC and C5DC, where as ACOT-8 catalyzes wide range of substrates. One proton added to the product for balancing

695. transport of sebacic acid into cytosol (diffusion) (SEBACIDTD)
   sebacic acid [peroxisome] <-> sebacic acid [cytoplasm]
   Note: simple diffusion of fatty acids freely across membranes

696. thioesterification of suberyl coa for release into cytosol (SBCOAACOTx)
   water + suberylcoa -> proton + coenzyme A(4-) + suberic acid  (peroxisome)
   Genes: ACOT8
   Evidence: PMID 15007068, 18538142
   Note: human peroxisomal thioesterases are ACOT-4 and ACOT-8. ACOT 4 is specific for C4DC and C5DC, where as ACOT-8 catalyzes wide range of substrates. One proton added to the product for balancing

697. transport of suberic acid into cytosol (diffusion) (SUBEACTD)
   suberic acid [peroxisome] <-> suberic acid [cytoplasm]
   Note: simple diffusion of fatty acids freely across membranes

698. Malonyl-CoA Decarboxylase peroxisomal (MCDp), EC 4.1.1.9
   proton + malonyl-CoA(5-) -> acetyl-CoA(4-) + carbon dioxide  (peroxisome)
   Genes: MLYCD
   Evidence: PMID 12123667, 12955715
   Note: TDV (9/14/2004) NJ added peroxismal and cytoplasmic reactions

699. RE3086 (RE3086X), EC 1.3.3.6
   dioxygen + (2S)-pristanoyl-CoA + 4 proton -> hydrogen peroxide + (E)-2,3-didehydropristanoyl-CoA  (peroxisome)
   Genes: ACOX1 or ACOX2 or ACOX3
   Evidence: PMID 11356164, 9271077

700. RE3081 (RE3081X), EC 4.2.1.17
   water + (E)-2,3-didehydropristanoyl-CoA <-> 3(R)-hydroxy-pristanoyl-CoA + 4 proton  (peroxisome)
   Genes: EHHADH
   Evidence: PMID 11060359

701. RE2986 (RE2986X), EC 4.2.1.17
   water + trans-2-cis,cis,cis-8,11,14-eicosatetraenoyl-CoA <-> 3(S)-hydroxy-dihomo-gama-linolenoyl-CoA  (peroxisome)
   Genes: EHHADH
   Evidence: PMID 10407780, 10970790, 7775433

702. RE3004 (RE3004M), EC 4.2.1.17
   water + trans-2-cis-8-tetradecadienoyl-CoA <-> (3S)-3-hydroxy-cis-8-tetradecenoyl-CoA  (mitochondrion)
   Genes: ECHS1 or EHHADH or HADHA or HADHB
   Evidence: PMID 10407780, 7775433

703. RE3089 (RE3089X), EC 1.3.3.6
   dioxygen + (2S,6R,10R)-trimethyl-hendecanoyl-CoA -> hydrogen peroxide + (2S,6R,10R)-trimethyl-2E-hendecenoyl-CoA  (peroxisome)
   Genes: ACOX1 or ACOX2 or ACOX3
   Evidence: PMID 11356164, 9271077

704. RE3092 (RE3092X), EC 4.2.1.17
   water + (2S,6R,10R)-trimethyl-2E-hendecenoyl-CoA <-> 3(R)-hydroxy-(2S,6R,10)-trimethyl-hendecanoyl-CoA  (peroxisome)
   Genes: EHHADH
   Evidence: PMID 11060359

705. RE3104 (RE3104R)
   proton + NADPH(4-) + trans-2-cis,cis,cis-8,11,14-eicosatetraenoyl-CoA <-> NADP(3-) + all-cis-icosa-8,11,14-trienoyl-CoA  (endoplasmic reticulum)
   Evidence: PMID 10970790

706. RE3165 (RE3165R)
   proton + malonyl-CoA(5-) + all-cis-icosa-8,11,14-trienoyl-CoA -> carbon dioxide + coenzyme A(4-) + 3-oxo-docosa-cis,cis,cis-10,13,16-trienoyl-CoA  (endoplasmic reticulum)
   Genes: ELOVL2 or ELOVL1 or ELOVL6 or ELOVL5
   Evidence: PMID 10970790

707. RE3166 (RE3166R)
   proton + NADPH(4-) + 3-oxo-docosa-cis,cis,cis-10,13,16-trienoyl-CoA <-> NADP(3-) + 3(S)-hydroxy-10,13,16-all-cis-docosatrienoyl-CoA  (endoplasmic reticulum)
   Evidence: PMID 10970790

708. RE3167 (RE3167R)
   3(S)-hydroxy-10,13,16-all-cis-docosatrienoyl-CoA <-> water + trans,cis,cis,cis-2,10,13,16-docosatetraenoyl-CoA  (endoplasmic reticulum)
   Evidence: PMID 10970790

709. RE3168 (RE3168R)
   proton + NADPH(4-) + trans,cis,cis,cis-2,10,13,16-docosatetraenoyl-CoA <-> NADP(3-) + cis,cis,cis-10,13,16-docosatrienoyl-CoA  (endoplasmic reticulum)
   Evidence: PMID 10970790

710. RE3106 (RE3106R)
   proton + NADPH(4-) + eicosa-2E,8Z,11Z,14Z,17Z-pentaenoyl-CoA <-> NADP(3-) + (8Z,11Z,14Z,17Z)-icosatetraenoyl-CoA(4-)  (endoplasmic reticulum)
   Evidence: PMID 10970790

711. RE3170 (RE3170R)
   proton + malonyl-CoA(5-) + (8Z,11Z,14Z,17Z)-icosatetraenoyl-CoA(4-) -> carbon dioxide + coenzyme A(4-) + 3-oxo-docosa-10,13,16,19-all-cis-tetraenoyl-CoA  (endoplasmic reticulum)
   Genes: ELOVL2 or ELOVL1 or ELOVL6 or ELOVL5
   Evidence: PMID 10970790

712. RE3171 (RE3171R)
   proton + NADPH(4-) + 3-oxo-docosa-10,13,16,19-all-cis-tetraenoyl-CoA <-> NADP(3-) + 3(S)-hydroxy-docosa-10,13,16,19-all-cis-tetraenoyl-CoA  (endoplasmic reticulum)
   Evidence: PMID 10970790

713. RE3172 (RE3172R)
   3(S)-hydroxy-docosa-10,13,16,19-all-cis-tetraenoyl-CoA <-> water + trans,cis,cis,cis,cis-2,10,13,16,19-docosapentaenoyl-CoA  (endoplasmic reticulum)
   Evidence: PMID 10970790

714. RE3169 (RE3169R)
   proton + NADPH(4-) + trans,cis,cis,cis,cis-2,10,13,16,19-docosapentaenoyl-CoA <-> NADP(3-) + all-cis-10,13,16,19-docosatetraenoyl-CoA  (endoplasmic reticulum)
   Evidence: PMID 10970790

715. RE3174 (RE3174R)
   proton + malonyl-CoA(5-) + all-cis-10,13,16,19-docosatetraenoyl-CoA -> carbon dioxide + coenzyme A(4-) + 3-oxo-tetracosa-12,15,18,21-all-cis-tetraenoyl-CoA  (endoplasmic reticulum)
   Genes: ELOVL2 or ELOVL1 or ELOVL6 or ELOVL5
   Evidence: PMID 10970790

716. RE3175 (RE3175R)
   proton + NADPH(4-) + 3-oxo-tetracosa-12,15,18,21-all-cis-tetraenoyl-CoA <-> NADP(3-) + 3(S)-hydroxy-tetracosa-12,15,18,21-all-cis-tetraenoyl-CoA  (endoplasmic reticulum)
   Evidence: PMID 10970790